8-demethyl-8-(2,3-O-dimethyl-alpha-L-rhamnosyl)-tetracenomycin C (cpd33330) in ModelSEED biochemistry

formula C30H32O15, charge 0, mass 632.574; SMILES COC(=O)c1c(O[C@@H]2O[C@@H](C)[C@H](O)[C@@H](OC)[C@H]2OC)cc2cc3c(c(O)c2c1C)C(=O)[C@]1(O)C(=O)C=C(OC)[C@@H](O)[C@]1(O)C3=O; InChIKey NIRLIWMQNRJEDG-RARRKIFNSA-N

Synonyms: 8-demethyl-8-(2,3-di-O-methyl-alpha-L-rhamnosyl)-tetracenomycin C; methyl (6aR,7S,10aR)-3-[(6-deoxy-2,3-di-O-methyl-alpha-L-mannopyranosyl)oxy]-6a,7,10a,12-tetrahydroxy-8-methoxy-1-methyl-6,10,11-trioxo-6,6a,7,10,10a,11-hexahydrotetracene-2-carboxylate

MetaCyc CPD-16639; ChEBI 78286

Formed in:
- S-Adenosyl-L-methionine + 8-demethyl-8-(2-O-methyl-alpha-L-rhamnosyl)-tetracenomycin C <=> S-Adenosyl-homocysteine + H+ + 8-demethyl-8-(2,3-O-dimethyl-alpha-L-rhamnosyl)-tetracenomycin C (rxn48063, EC 2.1.1.306)
Consumed in:
- S-Adenosyl-L-methionine + 8-demethyl-8-(2,3-O-dimethyl-alpha-L-rhamnosyl)-tetracenomycin C <=> S-Adenosyl-homocysteine + H+ + 12-demethyl-elloramycin (rxn41852, EC 2.1.1.307)